# GNB1-GNG2-HDAC4 complex

Organism: Homo sapiens
Source: CORUM
Cell line: HEK293A cells
Purification: two hybrid; coimmunoprecipitation
Reference: PMID 16221676

The class II HDAC4 binds to GNB1/GNG2 via itsC-terminal domain. The transcriptional co-repressionactivity is then inhibited.

Subunits (3):
- GNB1 (G protein subunit beta 1): Guanine nucleotide-binding protein G(I)/G(S)/G(T) subunit beta-1
- HDAC4 (histone deacetylase 4): Histone deacetylase 4
- GNG2 (G protein subunit gamma 2): Guanine nucleotide-binding protein G(I)/G(S)/G(O) subunit gamma-2

Functions: negative regulation of DNA-templated transcription
